Organism: Influenza A virus (A/Udorn/307/1972(H3N2))
EC: 3.2.1.18
Specific function: Catalyzes the removal of terminal sialic acid residues from viral and cellular glycoconjugates. Cleaves off the terminal sialic acids on the glycosylated HA during virus budding to facilitate virus release. Additionally helps virus spread through the circulation by further removing sialic acids from the cell surface. These cleavages prevent self-aggregation and ensure the efficient spread of the progeny virus from cell to cell. Otherwise, infection would be limited to one round of replication. Described as a receptor-destroying enzyme because it cleaves a terminal sialic acid from the cellular receptors. May facilitate viral invasion of the upper airways by cleaving the sialic acid moieties on the mucin of the airway epithelial cells. Likely to plays a role in the budding process through its association with lipid rafts during intracellular transport. May additionally display a raft-association independent effect on budding. Plays a role in the determination of host range restriction on replication and virulence. Sialidase activity in late endosome/lysosome traffic seems to enhance virus replication.
Domains: Neur (PF00064)

## Gene Ontology
Biological process: carbohydrate metabolic process; viral budding from plasma membrane
Cellular component: integral to membrane; host cell plasma membrane; virion membrane
Molecular function: metal ion binding; exo-alpha-(2->3)-sialidase activity; exo-alpha-(2->6)-sialidase activity; exo-alpha-(2->8)-sialidase activity

## References
PMID 16192481, PMID 15567494, PMID 15744059

Protein: Neuraminidase (gene NA, UniProt P0DOF6, HMDBP14386)